Reaction: chenodeoxycholoyl-24-O-(beta-D-glucuronate) (MNXM1092652) [side 1] = chenodeoxycholoyl-24-O-(beta-D-glucuronate) (MNXM1092652) [side 2]
Mass and charge balanced. Transport between compartments.
Compounds:
- chenodeoxycholoyl-24-O-(beta-D-glucuronate) (MNXM1092652; chebi:136899), C30H47O10, charge -1, SMILES C[C@H](CCC(=O)O[C@@H]1O[C@H](C(=O)[O-])[C@@H](O)[C@H](O)[C@H]1O)[C@H]1CC[C@H]2[C@@H]3[C@H](O)C[C@@H]4C[C@H](O)CC[C@]4(C)[C@H]3CC[C@]12C

The same reaction in each source database:
- BiGG: Chenodeoxycholic acid-24glucuronide, CDCA-24G [endoplasmic reticulum] = Chenodeoxycholic acid-24glucuronide, CDCA-24G [cytosol]
- BiGG: Chenodeoxycholic acid-24glucuronide, CDCA-24G [model boundary] = Chenodeoxycholic acid-24glucuronide, CDCA-24G [cytosol]
- BiGG: Chenodeoxycholic acid-24glucuronide, CDCA-24G [model boundary] = Chenodeoxycholic acid-24glucuronide, CDCA-24G [extracellular]

Names: Glucuronidated Compound Transport (CDCA-24G); DM cdca24g(c); EX cdca24g(e)

Source identifiers: BiGG CDCA24Gtr, BiGG DM_cdca24g_c, BiGG EX_cdca24g_e
MetaNetX MNXR155068
